Organism: Homo sapiens

Regulation collected from pathway and interaction resources:
1. CSNK2A1 (Casein kinase II subunit alpha) activates [this gene product] [HPRD, PhosphoPoint, PhosphoSite, SIGNOR, iPTMnet, phosphoELM; PMID 9461343]
2. CSNK2A2 (Casein kinase II subunit alpha') activates [this gene product] [HPRD, PhosphoPoint, PhosphoSite, SIGNOR, iPTMnet, phosphoELM; PMID 9461343]
3. MDFI (MyoD family inhibitor) inhibits [this gene product] [HPRD, Lit-BM-17, SIGNOR; PMID 8797820]
4. PAX3 (Paired box protein Pax-3) induces transcription of [this gene product] [ExTRI, GEREDB, NTNU.Curated, SIGNOR; PMID 16951257, 17039375, 19757389, 23384562, 24036067]
5. PAX7 (Paired box protein Pax-7) induces transcription of [this gene product] [GEREDB, SIGNOR; PMID 18066051, 29681515]
6. TEAD1 (Transcriptional enhancer factor TEF-1) induces transcription of [this gene product] [SIGNOR; PMID 20153295, 21527258]
7. AR (Androgen receptor) regulates transcription of [this gene product] [HTRIdb; PMID 20610535]
8. CREB1 (Cyclic AMP-responsive element-binding protein 1) induces transcription of [this gene product] [SIGNOR; PMID 21902831]
9. CTNNB1 (Catenin beta-1) induces transcription of [this gene product] [TFactS; PMID 16936075]
10. E2F4 (Transcription factor E2F4) regulates transcription of [this gene product] [HTRIdb; PMID 17531812]
11. GLI2 (Transcription activator GLI2) induces transcription of [this gene product] [ExTRI, NTNU.Curated; PMID 24036067]
12. LEF1 (Lymphoid enhancer-binding factor 1) induces transcription of [this gene product] [SIGNOR, TFactS; PMID 16936075]
13. LHX2 (LIM/homeobox protein Lhx2) induces transcription of [this gene product] [Pavlidis2021; PMID 25460335]
14. SMAD2 (SMAD family member 2) induces transcription of [this gene product] [ExTRI, NTNU.Curated; PMID 21159776]
15. SMAD3 (SMAD family member 3) induces transcription of [this gene product] [ExTRI, NTNU.Curated; PMID 21159776]
16. SMAD4 (SMAD family member 4) induces transcription of [this gene product] [ExTRI, NTNU.Curated; PMID 21159776]
17. ZIC1 (Zinc finger protein ZIC 1) induces transcription of [this gene product] [ExTRI, NTNU.Curated; PMID 24036067]
18. Phosphorylation at Ser49 by CSNK2A2 [HPRD, KEA, PhosphoSite, SIGNOR, phosphoELM; PMID 9461343]; CSNK2A1 [HPRD, KEA, PhosphoSite, SIGNOR, phosphoELM; PMID 9461343]
19. Phosphorylation at Ser133 by CSNK2A2 [HPRD, KEA, PhosphoSite, SIGNOR, phosphoELM; PMID 9461343]; CSNK2A1 [HPRD, KEA, PhosphoSite, SIGNOR, phosphoELM; PMID 9461343]
20. Binding partners, no direction known: ID1 [Cui2007, HINT, HPRD, HuRI, NetPath, SPIKE, Wang; PMID 9242638]; ID2 [Cui2007, HPRD, NetPath, SPIKE, Wang; PMID 9242638]; ID3 [Cui2007, HINT, HPRD, HuRI, NetPath, SPIKE, Wang; PMID 9242638]; [this gene product] [HINT, HPRD; PMID 9242638]; TCF3 [BioGRID, HINT, HPRD, Lit-BM-17; PMID 2385294, 9242638]

Intercellular roles and location: intracellular
NetPath pathways: Inhibitor of differentiation (ID)

Target: MYF5
Identifier: P13349
Protein name: Myogenic factor 5